ep300a (ZFIN:ZDB-GENE-080403-16)
GO-CAM causal activity model. Organism: Danio rerio.

Annotated activities:
- ep300a has histone acetyltransferase activity [PMID 29409755]
- ep300a acts causally upstream of or within heart looping [PMID 29409755]
- ep300a acts causally upstream of or within embryonic cranial skeleton morphogenesis [PMID 29409755]
- ep300a acts causally upstream of or within pectoral fin development [PMID 29409755]